Pathway figure: Chemical structure of different reported metabolic pathway products of paracetamol
Paper: Glucosamine-paracetamol spray-dried solid dispersions with maximized intrinsic dissolution rate, bioavailability and decreased levels of in vivo toxic metabolites. Ahmed Mahmoud Abdelhaleem Ali, et al. Drug Des Devel Ther. 2018;12:3071-3084. PMC6157577, F7
